# cg0695 regulon

Organism: Corynebacterium glutamicum ATCC 13032
Source: Abasy Atlas

Activated targets (1):
- whcE (cg0878), hypothetical protein: weak evidence

Repressed targets (1):
- trxB (cg3422), thioredoxin reductase: weak evidence
